Pathway figure: Personalized Medicine and Inhibition of EGFR Signaling in Lung Cancer
Paper: Personalized Medicine and Inhibition of EGFR Signaling in Lung Cancer. Adi F. Gazdar. N Engl J Med. ;361(10):1018-1020. PMC3390194, Figure 1
Candidate Homo sapiens genes, from OCR of the figure and alias matching: TGFA, EGF, EGFR, PTEN, MTOR

Caption: The family of surface-receptor tyrosine kinases encoded by EGFR consists of four members that form homodimers or heterodimers after ligand binding. Dimerization results in the activation of tyrosine kinases, which is followed by stimulation of three major signaling pathways, eventually leading to the activation of five of the six hallmarks of cancer (with the exception of limitless replication). The classic mutations of the EGFR kinase domain result in ligand-independent activation of the pathway. Tyrosine kinase inhibitors, such as erlotinib and gefitinib, interfere with the kinase activity of the gene and prevent downstream signaling. Activation of EGFR signaling also leads to an autocrine loop resulting from the formation and release of ligands. The ligands require release from their membrane-bound precursor forms by the activity of sheddase proteins. Only nodal points in the pathway are displayed, indicating targets of therapies in current clinical use or in trials (red arrows). Akt denotes protein kinase B, PI3K phosphatidylinositol 3-kinase, PTEN phosphatase and tensin homologue, MAPK mitogen- activated protein kinase, mTOR mammalian target of rapamycin, P phosphorylation, STAT signal transducer and activator of transcription, and TGF-α transforming growth factor α.
